Text mining of the figure suggests these Homo sapiens genes: USP13, PTEN, VEGFA
Text mining of the figure suggests these Mus musculus genes: Usp13, Pten, Vegfa

Caption: USP13 downregulated VEGFA expression and inhibited angiogenesis through the PTEN-AKT signaling pathway in CRC cells (Drawn by Biorender)
Paper: USP13 Suppresses Colorectal Cancer Angiogenesis by Downregulating VEGFA Expression through Inhibition of the PTEN-AKT Pathway. Guo-Zhi Xu, et al. Oncol Res. 2025;33(8). PMC12308263, F10
Pathway figure: USP13 downregulated VEGFA expression and inhibited angiogenesis through the PTEN-AKT signaling pathway in CRC cells (Drawn by Biorender)
